Thiamine diphosphate biosynthesis in Pyrococcus horikoshii (strain ATCC 700860 / DSM 12428 / JCM 9974 / NBRC 100139 / OT-3)

Class: Cofactor biosynthesis

Member: Thiamine thiazole synthase, gene thi4 (PH1357), UniProt O59082, EC 2.4.2.59
  hydrogen sulfide + glycine + NAD(+) = ADP-5-ethyl-4-methylthiazole-2-carboxylate + nicotinamide + 3 H2O + H(+) [RHEA:55704]
  Cofactors: Fe(2+)
  Evidence for the pathway: by sequence model

Sub-pathway: 4-methyl-5-(2-phosphoethyl)-thiazole from 5-(2-hydroxyethyl)-4-methylthiazole
Step 1 of 1: Hydroxyethylthiazole kinase, gene thiM (PH1157), UniProt O58877, EC 2.7.1.50
  5-(2-hydroxyethyl)-4-methylthiazole + ATP = 4-methyl-5-(2-phosphooxyethyl)-thiazole + ADP + H(+) [RHEA:24212]
  Cofactors: Mg(2+)
  Evidence for the pathway: by sequence model

Sub-pathway: thiamine phosphate from 4-amino-2-methyl-5-diphosphomethylpyrimidine and 4-methyl-5-(2-phosphoethyl)-thiazole
Step 1 of 1: Thiamine-phosphate synthase, gene thiE (PH1156), UniProt O58878, EC 2.5.1.3
  2-[(2R,5Z)-2-carboxy-4-methylthiazol-5(2H)-ylidene]ethyl phosphate + 4-amino-2-methyl-5-(diphosphooxymethyl)pyrimidine + 2 H(+) = thiamine phosphate + CO2 + diphosphate [RHEA:47844]
  2-(2-carboxy-4-methylthiazol-5-yl)ethyl phosphate + 4-amino-2-methyl-5-(diphosphooxymethyl)pyrimidine + 2 H(+) = thiamine phosphate + CO2 + diphosphate [RHEA:47848]
  4-methyl-5-(2-phosphooxyethyl)-thiazole + 4-amino-2-methyl-5-(diphosphooxymethyl)pyrimidine + H(+) = thiamine phosphate + diphosphate [RHEA:22328]
  Cofactors: Mg(2+)
  Evidence for the pathway: by sequence model

Sub-pathway: thiamine diphosphate from thiamine phosphate
Step 1 of 1: Thiamine-monophosphate kinase, gene thiL (PH1833), UniProt O59497, EC 2.7.4.16
  thiamine phosphate + ATP = thiamine diphosphate + ADP [RHEA:15913]
  Function: Catalyzes the ATP-dependent phosphorylation of thiamine-monophosphate (TMP) to form thiamine-pyrophosphate (TPP), the active form of vitamin B1.
  Evidence for the pathway: by sequence model
